MNXR175129: xenobiotic-transporting ATPase

Reaction: H(+) (MNXM1) [side 1] + ADP (MNXM40333) [side 1] + gentamycin C2 (MNXM738026) [side 2] + phosphate (MNXM9) [side 1] = ATP (MNXM3) [side 1] + gentamycin C2 (MNXM738026) [side 1] + H2O (WATER) [side 1]
Mass and charge balanced. Transport between compartments.
EC numbers: 3.6.3.44 (Transferred entry: 7.6.2.2)

The same reaction in each source database:
- ModelSEED rxn18827 (xenobiotic-transporting ATPase; 3.6.3.44-RXN.ce.metaexp.CPD-14211_CPD-14211; ATP phosphohydrolase (steroid-exporting); ATP phosphohydrolase (xenobiotic-exporting); MDR protein; P-glycoprotein; PDR protein; multidrug-resistance protein; pleiotropic-drug-resistance protein; steroid-transporting ATPase): H2O [inside] + ATP [inside] + Gentamicin C2 [inside] = ADP [inside] + Phosphate [inside] + H+ [inside] + Gentamicin C2 [outside]
